Mpv17 (MGI:MGI:97138)
GO-CAM causal activity model. Organism: Mus musculus.

Annotated activities:
- Mpv17 acts causally upstream of or within sensory perception of sound [MGI:MGI:1274835]
- Mpv17 acts causally upstream of or within reactive oxygen species metabolic process [PMID 7957077]
Other statements:
- Mpv17 (located in mitochondrion) [PMID 18614015]
- Mpv17 (located in peroxisome) [PMID 7957077]